One subsystem of Salb-GEM, a genome-scale metabolic model of Streptomyces albus J1074: 1 reaction and 1 gene.
The model file names no subsystems; reactions are grouped by the subsystem or pathway that their identifiers have in BiGG, VMH, KEGG or MetaCyc, so a group may be only a fragment of its pathway.

- dTTP + D-Glucose 1-phosphate <-> dTDPglucose + Diphosphate in the cytoplasm. dTTP:alpha-D-glucose-1-phosphate thymidylyltransferase (EC 2.7.7.24), encoded by XNR_0593. Additional reactions based on new genes from KEGG

Subsystem: Streptomycin biosynthesis